Reaction: fluoride + 5-dehydro-4-deoxy-D-glucarate = 4-Deoxy-4-fluoro-D-glucarate
Not balanced or not checked.

The same reaction in each source database:
- SABIO-RK: 4-Deoxy-4-fluoro-D-glucarate = 5-Dehydro-4-deoxy-D-glucarate + HF

Names: glucarate dehydratase
EC numbers: 4.2.1.40 (glucarate dehydratase)
Source identifiers: SABIO-RK 9686
MetaNetX MNXR133910
